Category: Precursor B-cell lymphoblastic leukemia
Organism: Homo sapiens
Source: DisGeNet, disease

Members (20):
- ABL1, AFF1, AUTS2, BCR, CDKN2A, ETV6, FLT3, FOXP1, GATA3, HLA-C, HLF, IKZF1, KMT2A, PAX5, PBX1, PDGFRA, PIP4K2A, RUNX1, TCF3, TP53